taar10a (ZFIN:ZDB-GENE-041014-55)
GO-CAM causal activity model. Organism: Danio rerio.

Annotated activities:
- taar10a has G protein-coupled serotonin receptor activity [direct assay: PMID 26519734]